Psmc5 (MGI:MGI:105047)
Organism: Mus musculus
Type: Gene Ontology causal activity model

Annotated activities:
- Psmc5 acts causally upstream of or within negative regulation of DNA-templated transcription [PMID 9173976]
- Psmc5 has protein binding [PMID 9173976]
- Psmc5 has protein binding; input Lyn [PMID 19064729]
- Psmc5 has transcription factor binding [PMID 9173976]
Other statements:
- Psmc5 (part of proteasome regulatory particle) [PMID 20498273]
- Psmc5 (part of transcription factor TFIIH holo complex) [PMID 9173976]